PP2CA_R1A_R2A
Type: complex
Organism: Homo sapiens
Identifier: SIGNOR-C132
Members: PPP2R1A, PPP2R2A, PPP2CA

Curated causal relations that act on it:
PPP2CA (Serine/threonine-protein phosphatase 2A catalytic subunit alpha isoform) is a component of PP2CA_R1A_R2A (complex).
  Evidence (PMID 23454242; Homo sapiens): [PP2A] ... is multifarious as it is composed of catalytic, scaffold and regulatory subunits. The catalytic and scaffold subunits have two isoforms and the regulatory subunit has four different families containing different isoforms. The regulatory subunit is the most diverse with temporal and spatial specificity.

PPP2R1A (Serine/threonine-protein phosphatase 2A 65 kDa regulatory subunit A alpha isoform) is a component of PP2CA_R1A_R2A (complex).
  Evidence (PMID 23454242; Homo sapiens): [PP2A] ... is multifarious as it is composed of catalytic, scaffold and regulatory subunits. The catalytic and scaffold subunits have two isoforms and the regulatory subunit has four different families containing different isoforms. The regulatory subunit is the most diverse with temporal and spatial specificity.

PPP2R2A (Serine/threonine-protein phosphatase 2A 55 kDa regulatory subunit B alpha isoform) is a component of PP2CA_R1A_R2A (complex).
  Evidence (PMID 23454242; Homo sapiens): [PP2A] ... is multifarious as it is composed of catalytic, scaffold and regulatory subunits. The catalytic and scaffold subunits have two isoforms and the regulatory subunit has four different families containing different isoforms. The regulatory subunit is the most diverse with temporal and spatial specificity.